PAK5 (Homo sapiens): relations recorded in Comparative Toxicogenomics Database
Pathway Commons computed the links between genes from records about chemicals. Many just mean that two genes share a chemical or a treatment in the cited papers.

PAK5 has its expression controlled by NOG [PMID 27188386].
PAK5 is affected by Lasiocarpine [PMID 32234424, 35690182]; N-Nitrosopyrrolidine [PMID 32234424, 35690182]; O-methyleugenol [PMID 32234424, 35690182]; S-(1,2-dichlorovinyl)-L-cysteine [PMID 35811015]; aflatoxin B1 [PMID 30157460, 32234424, 35690182]; benzo[a]pyrene [PMID 27901495, 32234424, 35690182]; clothianidin [PMID 31626844, 35690182]; cyclosporin A [PMID 27989131]; dorsomorphin [PMID 27188386]; ethylparaben [PMID 37690743]; lipopolysaccharide [PMID 35811015]; methylmercury chloride [PMID 28001369]; paracetamol [PMID 22230336]; phenylmercury acetate [PMID 26272509, 27188386]; trichostatin A [PMID 24935251]; valproic acid [PMID 25979313, 26272509, 27188386].